EC 4.1.1.8: oxalyl-CoA decarboxylase (BRENDA)
Reaction: oxalyl-CoA = formyl-CoA + CO2
Class: Lyases > Carbon-carbon lyases > Carboxy-lyases
Synonyms: ODC, Oxalyl coenzyme A decarboxylase, Decarboxylase, oxalyl coenzyme A, OXC, oxalyl-coenzyme A decarboxylase, oxalyl CoA decarboxylase, yfdU
KEGG pathways: Glyoxylate and dicarboxylate metabolism
MetaCyc pathways: oxalate degradation II; oxalate degradation III; oxalate degradation VI

Protein:
- Cupriavidus oxalaticus, Pseudomonas sp., Oxalobacter formigenes, Enterococcus faecalis, Lactobacillus acidophilus, Lactobacillus acidophilus LA 14, Bifidobacterium animalis subsp. lactis, Bifidobacterium animalis subsp. lactis BB-12, Bifidobacterium dentium, Bifidobacterium dentium ATCC 27678, Eggerthella lenta, Escherichia coli, Escherichia coli ATCC 8739, Lactobacillus gasseri, Lactobacillus gasseri Gasser AM63, Limosilactobacillus reuteri, Limosilactobacillus reuteri 100-23, no activity in Bifidobacterium adolescentis, no activity in Bifidobacterium adolescentis ATCC 15703, Acetobacter aceti, Arabidopsis thaliana, Danio rerio, Glycine max, Homo sapiens, Hordeum vulgare, Medicago truncatula, Mus musculus, Oryza sativa, Saccharomyces cerevisiae, Solanum lycopersicum, Triticum aestivum, Zea mays [Quale 1969, Quale 1963, Baetz 1989, Lung 1991, Lung 1994, Hokohama 2000, Berthold 2006, Berthold 2005, Azcarate-Peril 2006, Bendazzoli 2007, Mitsuma 2008, Abratt 2010, Turroni 2010, Mullins 2013, Mullins 2012, Cheng 2022]
- bean; Vicia faba [Quale 1969]
- gene yfdU is encoded in the yfdXWUVE operon; Escherichia coli [Mullins 2013]
- pumpkin; Cucurbita pepo [Quale 1969]
- strain DSM 4420; Oxalobacter formigenes [Bendazzoli 2007]
- strains K-12 BW25113 and MG1655, gene yfdU; Escherichia coli [Fontenot 2013]
- wheat; Triticum aestivum [Quale 1969]
- A4YXN1; Bradyrhizobium japonicum ORS278, Bradyrhizobium sp. [Abratt 2010]
- BGLCM_0895 (D1NS77); Bifidobacterium gallicum, Bifidobacterium gallicum DSM 20093 [Abratt 2010]
- Bphyt_6740 (B2T9D2); Paraburkholderia phytofirmans, Paraburkholderia phytofirmans PsJN [Abratt 2010]
- C2E3B5; Lactobacillus johnsonii, Lactobacillus johnsonii ATCC 33200 [Abratt 2010]
- D4C4C5; Providencia rettgeri, Providencia rettgeri DSM 1131 [Abratt 2010]
- oxc (A4PE17); Lactobacillus acidophilus, Lactobacillus acidophilus LA14, Lactobacillus acidophilus ATCC 4796 [Turroni 2007, Abratt 2010]
- oxc (B9X297); Bifidobacterium animalis subsp. lactis, Bifidobacterium animalis subsp. lactis BI07 [Turroni 2010]
- oxc (C3XBB9); Oxalobacter formigenes, Oxalobacter formigenes OXCC13 [Abratt 2010]
- oxc (P0AFI0); Escherichia coli, Escherichia coli K12 [Werther 2010, Cheng 2022]
- oxc (P40149); Oxalobacter formigenes [Berthold 2007, Cheng 2022]
- oxc (Q75PZ0) (DSM 10140); Bifidobacterium animalis subsp. lactis [Federici 2004]
- Q31Y98; Shigella boydii, Shigella boydii Sb 227 [Abratt 2010]

Natural substrates and products:
- Oxalyl-CoA -> ?; Vicia faba, Triticum aestivum, Cucurbita pepo [Quale 1969]
- Oxalyl-CoA -> ? (oxalate oxidation); Pseudomonas sp., Cupriavidus oxalaticus [Quale 1969, Quale 1963]
- Oxalyl-CoA -> Formyl-CoA + CO2; Enterococcus faecalis, Escherichia coli, Oxalobacter formigenes, Acetobacter aceti, Oryza sativa, Triticum aestivum, Hordeum vulgare, Solanum lycopersicum, Medicago truncatula, Glycine max, Arabidopsis thaliana, Saccharomyces cerevisiae, Danio rerio, Mus musculus, Homo sapiens, Zea mays, Escherichia coli K12 [Hokohama 2000, Mullins 2013, Mullins 2012, Fontenot 2013, Cheng 2022]
- Oxalyl-CoA -> Formyl-CoA + CO2 (essential step in ATP generation); Oxalobacter formigenes [Berthold 2005]

Substrates and products:
- Oxalyl-CoA -> Formyl-CoA + CO2; Vicia faba, Triticum aestivum, Pseudomonas sp., Cucurbita pepo, Cupriavidus oxalaticus, Oxalobacter formigenes, Bifidobacterium animalis subsp. lactis, Lactobacillus acidophilus, Lactobacillus acidophilus NCFM, Lactobacillus acidophilus LA14, Lactobacillus acidophilus LA 14, Bifidobacterium animalis subsp. lactis BB-12, Escherichia coli, Enterococcus faecalis, Bifidobacterium dentium, Limosilactobacillus reuteri, Lactobacillus gasseri, Eggerthella lenta, Bifidobacterium gallicum, Providencia rettgeri, Paraburkholderia phytofirmans, Shigella boydii, Lactobacillus johnsonii, Bradyrhizobium sp., Paraburkholderia phytofirmans PsJN, Escherichia coli ATCC 8739, Lactobacillus acidophilus ATCC 4796, Bradyrhizobium japonicum ORS278, Bifidobacterium gallicum DSM 20093, Limosilactobacillus reuteri 100-23, Providencia rettgeri DSM 1131, Oxalobacter formigenes OXCC13, Lactobacillus gasseri Gasser AM63, Lactobacillus johnsonii ATCC 33200, Bifidobacterium dentium ATCC 27678, Shigella boydii Sb 227, Bifidobacterium animalis subsp. lactis BI07 [Quale 1969, Quale 1963, Baetz 1989, Federici 2004, Berthold 2005, Azcarate-Peril 2006, Turroni 2007, Bendazzoli 2007, Berthold 2007, Mitsuma 2008, Abratt 2010, Turroni 2010, Werther 2010]

Cofactors:
- thiamine diphosphate; Oxalobacter formigenes, Bifidobacterium animalis subsp. lactis [Berthold 2006, Turroni 2010]
- thiamine diphosphate (Km: 1.1 picomol); Oxalobacter formigenes [Baetz 1989]
- thiamine diphosphate (dependent on); Escherichia coli, Enterococcus faecalis, Bifidobacterium dentium, Limosilactobacillus reuteri, Lactobacillus gasseri, Eggerthella lenta, Bifidobacterium animalis subsp. lactis, Lactobacillus acidophilus, Bifidobacterium gallicum, Providencia rettgeri, Paraburkholderia phytofirmans, Shigella boydii, Oxalobacter formigenes, Lactobacillus johnsonii, Bradyrhizobium sp., Oryza sativa, Triticum aestivum, Hordeum vulgare, Solanum lycopersicum, Medicago truncatula, Glycine max, Arabidopsis thaliana, Saccharomyces cerevisiae, Danio rerio, Mus musculus, Homo sapiens, Zea mays [Abratt 2010, Werther 2010, Mullins 2013, Cheng 2022]
- thiamine diphosphate (required); Lactobacillus acidophilus, Oxalobacter formigenes [Azcarate-Peril 2006, Turroni 2007, Bendazzoli 2007, Berthold 2007]
- thiamine diphosphate (requirement); Cupriavidus oxalaticus [Quale 1969, Quale 1963]

Metals and ions:
- Mg2+ (activates); Cupriavidus oxalaticus, Oxalobacter formigenes [Quale 1969, Quale 1963, Baetz 1989]
- Mg2+ (contains Mg2+); Escherichia coli [Werther 2010]
- Mn2+ (activates); Cupriavidus oxalaticus [Quale 1969, Quale 1963]
- Zn2+ (activates); Cupriavidus oxalaticus [Quale 1963]

Activators (+):
- the enzyme production is strongly dependent on culture medium, requiring poor nutritional environment and repeated subculturing in order to maintain oxalate-degrading activity; Enterococcus faecalis [Hokohama 2000]
- ADP (stimulates); Oxalobacter formigenes [Berthold 2005]
- ADP (the presence of 0.3 mM ADP results in a marginal increase in kcat and a small decrease in Km, leading to a 1.7fold higher catalytic efficiency. One molecule of ADP is bound per monomer distant from the CoA binding site); Escherichia coli [Werther 2010]
- AMP (weak activating effect); Escherichia coli [Werther 2010]
- ATP (weak activating effect); Escherichia coli [Werther 2010]
- CHWPR (enhances transcription activity in combination with retinoic acid receptor-related orphan receptor gamma and cofactor required for SP1 transcriptional activation unit 70); Bifidobacterium animalis subsp. lactis [Mitsuma 2008]

Inhibitors (-):
- 3-deazathiamine diphosphate (efficient inhibitor); Oxalobacter formigenes [Berthold 2007]
- acetyl coenzyme A; Escherichia coli [Werther 2010]
- CoA (mixed inhibitor with respect to oxalyl-CoA); Oxalobacter formigenes [Berthold 2005]
- coenzyme A; Escherichia coli [Werther 2010]
- EDTA; Cupriavidus oxalaticus, Oxalobacter formigenes [Quale 1969, Baetz 1989]
- p-chloromercuribenzene sulfonate; Cupriavidus oxalaticus [Quale 1969, Quale 1963]

Ki:
- 0.08 mM for coenzyme A (at pH 6.5 and 30°C); Escherichia coli [Werther 2010]
- 0.4 mM for CoA (pH 6.7, 30°C); Oxalobacter formigenes [Berthold 2005]

KM:
- 0.0048 mM for oxalyl-CoA (at pH 6.5 and 30°C); Escherichia coli [Werther 2010]
- 0.018 mM for oxalyl-CoA (mutant enzyme E121Q, in 25 mM sodium phosphate buffer, pH 6.5, containing 300 mM NaCl); Oxalobacter formigenes [Berthold 2007]
- 0.021 mM for oxalyl-CoA (mutant enzyme S553A, in 25 mM sodium phosphate buffer, pH 6.5, containing 300 mM NaCl); Oxalobacter formigenes [Berthold 2007]
- 0.023 mM for oxalyl-CoA (pH 6.7, 30°C); Oxalobacter formigenes [Berthold 2005]
- 0.0235 mM for oxalyl-CoA (wild type enzyme); Oxalobacter formigenes [Berthold 2007]
- 0.024 mM for oxalyl-CoA (mutant enzyme Y483A, in 25 mM sodium phosphate buffer, pH 6.5, containing 300 mM NaCl); Oxalobacter formigenes [Berthold 2007]
- 0.0343 mM for oxalyl-CoA (at 37°C); Oxalobacter formigenes [Bendazzoli 2007]
- 0.04 mM for oxalyl-CoA (mutant enzyme Y483F, in 25 mM sodium phosphate buffer, pH 6.5, containing 300 mM NaCl); Oxalobacter formigenes [Berthold 2007]
- 0.041 mM for oxalyl-CoA (mutant enzyme E121A, in 25 mM sodium phosphate buffer, pH 6.5, containing 300 mM NaCl); Oxalobacter formigenes [Berthold 2007]
- 0.043 mM for oxalyl-CoA (mutant enzyme Y120F, in 25 mM sodium phosphate buffer, pH 6.5, containing 300 mM NaCl); Oxalobacter formigenes [Berthold 2007]
- 0.06 mM for oxalyl-CoA (mutant enzyme Y120A, in 25 mM sodium phosphate buffer, pH 6.5, containing 300 mM NaCl); Oxalobacter formigenes [Berthold 2007]
- 0.066 mM for oxalyl-CoA (mutant enzyme R555A, in 25 mM sodium phosphate buffer, pH 6.5, containing 300 mM NaCl); Oxalobacter formigenes [Berthold 2007]
- 0.24 mM for oxalyl-CoA; Oxalobacter formigenes [Baetz 1989]
- 1 mM for oxalyl-CoA; Cupriavidus oxalaticus [Quale 1969, Quale 1963]

kcat:
- 0.1 s-1 for oxalyl-CoA (mutant enzyme E121A, in 25 mM sodium phosphate buffer, pH 6.5, containing 300 mM NaCl); Oxalobacter formigenes [Berthold 2007]
- 0.26 s-1 for oxalyl-CoA (mutant enzyme Y120A, in 25 mM sodium phosphate buffer, pH 6.5, containing 300 mM NaCl); Oxalobacter formigenes [Berthold 2007]
- 1.4 s-1 for oxalyl-CoA (mutant enzyme Y483A, in 25 mM sodium phosphate buffer, pH 6.5, containing 300 mM NaCl); Oxalobacter formigenes [Berthold 2007]
- 1.7 s-1 for oxalyl-CoA (mutant enzyme Y483F, in 25 mM sodium phosphate buffer, pH 6.5, containing 300 mM NaCl); Oxalobacter formigenes [Berthold 2007]
- 13 s-1 for oxalyl-CoA (mutant enzyme S553A, in 25 mM sodium phosphate buffer, pH 6.5, containing 300 mM NaCl); Oxalobacter formigenes [Berthold 2007]
- 3.3 s-1 for oxalyl-CoA (mutant enzyme E121Q, in 25 mM sodium phosphate buffer, pH 6.5, containing 300 mM NaCl); Oxalobacter formigenes [Berthold 2007]
- 60.7 s-1 for oxalyl-CoA (at pH 6.5 and 30°C); Escherichia coli [Werther 2010]
- 7.2 s-1 for oxalyl-CoA (mutant enzyme Y120F, in 25 mM sodium phosphate buffer, pH 6.5, containing 300 mM NaCl); Oxalobacter formigenes [Berthold 2007]
- 85 s-1 for oxalyl-CoA (mutant enzyme R555A, in 25 mM sodium phosphate buffer, pH 6.5, containing 300 mM NaCl); Oxalobacter formigenes [Berthold 2007]
- 88 s-1 for oxalyl-CoA (pH 6.7, 30°C); Oxalobacter formigenes [Berthold 2005]
- 88 s-1 for oxalyl-CoA (wild type enzyme, in 25 mM sodium phosphate buffer, pH 6.5, containing 300 mM NaCl); Oxalobacter formigenes [Berthold 2007]

kcat/KM:
- 12.6 mM-1 s-1 for oxalyl-CoA (at pH 6.5 and 30°C); Escherichia coli [Werther 2010]

Specific activity:
- 44.8 µmol/min/mg; Cupriavidus oxalaticus [Quale 1969, Quale 1963]

Function:
- evolution (phylogenetic analysis indicates that OXCs are conserved across plant species. Evolutionarily the plant OXCs can be separated into dicot and monocot classes. Multiple sequence alignments and molecular modeling suggest that OXCs have similar functionality with three conserved domains, the N-terminal PYR domain, the middle R domain, and the C-terminal PP domain); Oryza sativa, Triticum aestivum, Hordeum vulgare, Solanum lycopersicum, Medicago truncatula, Glycine max, Oxalobacter formigenes, Escherichia coli, Arabidopsis thaliana, Zea mays [Cheng 2022]
- malfunction (the absence of the YfdU protein increases the cell vulnerability to low pH, oxalic acid, or both. Oxalate-dependent pH tolerance of the yfdU-deletion strain is clearly impaired, glutamate-dependent acid resistance is not impaired by deletion of the either yfdW or yfdU); Escherichia coli [Fontenot 2013]
- metabolism (the ability to biosynthesize oxalic acid can provide beneficial functions to plants, but uncontrolled or prolonged exposure to this strong organic acid results in multiple physiological problems. Such problems include a disruption of membrane integrity, mitochondrial function, metal chelation, and free radical formation. The CoA-dependent pathway of oxalate catabolism plays a critical role in regulating tissue oxalate concentrations in plants); Oryza sativa, Triticum aestivum, Hordeum vulgare, Solanum lycopersicum, Medicago truncatula, Glycine max, Oxalobacter formigenes, Escherichia coli, Arabidopsis thaliana, Zea mays [Cheng 2022]
- metabolism (the enzyme catalyzes the second step in the CoA-dependent pathway of oxalate degradation); Saccharomyces cerevisiae, Danio rerio, Mus musculus, Homo sapiens [Cheng 2022]
- physiological function (bacterial formyl-CoA:oxalate CoA-transferase and oxalyl-CoA decarboxylase work in tandem to perform a proton-consuming decarboxylation that has been suggested to have a role in generalized acid resistance); Acetobacter aceti [Mullins 2012]
- physiological function (proteins YfdW and YfdU are necessary and sufficient for oxalate-induced protection against a subsequent acid challenge. EvgA activates proton-consuming amino acid decarboxylases during strong acid resistance responses. Oxalate catabolism counteracts acid stress by oxalyl-CoA decarboxylation. Oxalate elicits a moderate, rpoS-independent acid tolerance response that requires both yfdW and yfdU in Escherichia coli. But product(s) of the yfdXWUVE operon appear to have no essential role in general acid stress responses and may serve a more specialized function); Escherichia coli [Mullins 2013]
- physiological function (the ability to biosynthesize oxalic acid can provide beneficial functions to plants, but uncontrolled or prolonged exposure to this strong organic acid results in multiple physiological problems. Such problems include a disruption of membrane integrity, mitochondrial function, metal chelation, and free radical formation. The enzyme catalyzes the second step in the CoA-dependent pathway of oxalate degradation); Oryza sativa, Triticum aestivum, Hordeum vulgare, Solanum lycopersicum, Medicago truncatula, Glycine max, Oxalobacter formigenes, Escherichia coli, Arabidopsis thaliana, Zea mays [Cheng 2022]
- physiological function (the commensal bacterium Oxalobacter formigenes consumes oxalate by converting it to oxalyl-CoA, which is decarboxylated by oxalyl-CoA decarboxylase); Oxalobacter formigenes [Mullins 2013]
- physiological function (the enzymes YfdW, a formyl coenzyme A (CoA) transferase, and YfdU, an oxalyl-CoA decarboxylase, are required for oxalate adaptation but not during challenge in minimal challenge medium. YfdW and YfdU are part of an AR2-like system where oxalate is brought into the cell by YhjX and decarboxylated in a reaction similar to that catalyzed by GadA/B in the challenge medium. Oxalate induces an acid tolerance response when Escherichia coli cells are adapted at pH 5.5 and the enzymes YfdW and YfdU, but not YhjX, are required for this response, overview); Escherichia coli [Fontenot 2013]

Expression:
- up-regulated (transcription of the yfdXWUVE operon containing yfdU, which encodes the enzyme, is activated by the acid-response regulator EvgA); Escherichia coli [Mullins 2013]

Localisation:
- cytoplasm; Lactobacillus acidophilus [Turroni 2007]
- intracellular (whole-cell degrades oxalate while the cell-free culture supernatant does not); Enterococcus faecalis [Hokohama 2000]

Variants:
- deletion mutant DELTA553-565 shows almost no activity; Oxalobacter formigenes [Berthold 2007]
- E121A (0.1% activity compared to the wild type enzyme); Oxalobacter formigenes [Berthold 2007]
- E121Q (3.8% activity compared to the wild type enzyme); Oxalobacter formigenes [Berthold 2007]
- E56A (no activity, mutant elutes with a retention time corresponding to that of a dimer); Oxalobacter formigenes [Berthold 2007]
- R555A (96% activity compared to the wild type enzyme); Oxalobacter formigenes [Berthold 2007]
- S553A (15% activity compared to the wild type enzyme); Oxalobacter formigenes [Berthold 2007]
- Y120A (0.3% activity compared to the wild type enzyme); Oxalobacter formigenes [Berthold 2007]
- Y120F (8.2% activity compared to the wild type enzyme); Oxalobacter formigenes [Berthold 2007]
- Y483A (1.6% activity compared to the wild type enzyme); Oxalobacter formigenes [Berthold 2007]
- Y483F (1.9% activity compared to the wild type enzyme); Oxalobacter formigenes [Berthold 2007]

Subunits:
- OXCs have three conserved domains, the N-terminal PYR domain, the middle R domain, and the C-terminal PP domain; Oryza sativa, Triticum aestivum, Hordeum vulgare, Solanum lycopersicum, Medicago truncatula, Glycine max, Oxalobacter formigenes, Escherichia coli, Arabidopsis thaliana, Saccharomyces cerevisiae, Danio rerio, Mus musculus, Homo sapiens, Zea mays [Cheng 2022]
- x * 63710, calculated from amino acid sequence; Bifidobacterium animalis subsp. lactis [Turroni 2010]
- x * 65000, SDS-PAGE, cross-reaction with anti-oxalyl-CoA decarboxylase antibodies from Oxalobacter formigenes; Enterococcus faecalis [Hokohama 2000]
- homotetramer (4 * 60581, calculated from amino acid sequence); Escherichia coli [Werther 2010]
- tetramer; Oxalobacter formigenes [Berthold 2005]
- tetramer (4 * 65000, SDS-PAGE); Oxalobacter formigenes [Baetz 1989]
- tetramer (x-ray crystallography); Oxalobacter formigenes [Berthold 2007]

Molecular weight:
- 230000 Da (small-angle X-ray solution scattering); Escherichia coli [Werther 2010]
- 243000 Da (gel filtration); Oxalobacter formigenes [Berthold 2005]
- 260000 Da (PAGE); Oxalobacter formigenes [Baetz 1989]
- 60581 Da (4 * 60581, calculated from amino acid sequence); Escherichia coli [Werther 2010]
- 63710 Da (x * 63710, calculated from amino acid sequence); Bifidobacterium animalis subsp. lactis [Turroni 2010]
- 65000 Da (4 * 65000, SDS-PAGE); Oxalobacter formigenes [Baetz 1989]
- 65000 Da (SDS-PAGE); Lactobacillus acidophilus [Turroni 2007]
- 65000 Da (x * 65000, SDS-PAGE, cross-reaction with anti-oxalyl-CoA decarboxylase antibodies from Oxalobacter formigenes); Enterococcus faecalis [Hokohama 2000]

pH optimum:
- 5.5-7; Escherichia coli [Werther 2010]
- 6.6 (oxalyl-CoA); Cupriavidus oxalaticus [Quale 1969, Quale 1963]
- 6.7 (oxalyl-CoA); Oxalobacter formigenes [Baetz 1989]

Temperature optimum:
- 37 °C (assay at); Enterococcus faecalis [Hokohama 2000]

Thermal stability:
- 50 °C (complete inactivation after 5 min); Cupriavidus oxalaticus [Quale 1969]

Storage:
- -14°C, sodium citrate buffer, pH 5.5, 2 months, 50% loss of activity; Cupriavidus oxalaticus [Quale 1969]
- -80 °C, 25% glycerol, conditions for storing oxalate-degrading organisms without loss of activity; Enterococcus faecalis [Hokohama 2000]
- 3°C, sodium citrate buffer, pH 5.5, 1 month, 60% loss of activity; Cupriavidus oxalaticus [Quale 1969]

Crystal structure:
- cocrystallization of wild-type OXC with 1 mM CoA, with a precipitating solution containing 0.5 M CaCl2, 0.1 M BisTris propane (2-[bis(2-hydroxyethyl)amino]-2-(hydroxymethyl) propane-1,3-diol), pH 6.5, and 26% polyethylene glycol 550 monomethyl ether; Oxalobacter formigenes [Berthold 2007]
- ODC alone or in complex with either ADP or acetyl CoA, hanging drop vapor diffusion method, using 100 mM MES/NaOH, pH 6.5 and 1.5 M ammonium sulfate for ODC alone, or 100 mM MES/NaOH, pH 6.25 and 1.75 M ammonium sulfate for ADPbound ODC, or 100 mM MES/NaOH, pH 6.0, 0.2 M sodium acetate and 5% (w/v) poly(ethylene glycol) 4000 for acetyl CoA-bound ODC; Escherichia coli [Werther 2010]
- recombinant, hanging drop vapour-diffusion method, native and seleno-methionine labelled enzyme is crystallized in two different conditions resulting in two different crystal forms, one showing poor diffraction and the other merohedral twinning. Crystals in the former category belong to the tetragonal space group P4(2)2(1)2, crystals in the latter category are obtained by cocrystallization of the protein with coenzyme A, thiamine diphosphate and Mg2+. The crystal is heavily twinned with a twin ratio of 0.43; Oxalobacter formigenes [Berthold 2006]
- recombinant, hanging-drop vapour-diffusion method; Oxalobacter formigenes [Berthold 2005]

Cloning:
- expressed in Escherichia coli; Lactobacillus acidophilus, Oxalobacter formigenes [Bendazzoli 2007, Berthold 2007]
- expressed in Escherichia coli BL21 cells; Escherichia coli [Werther 2010]
- expressed in Escherichia coli BL21(DE3) cells; Lactobacillus acidophilus [Turroni 2007]
- expression in Escherichia coli; Oxalobacter formigenes [Lung 1991, Lung 1994]
- gene yfdU; Escherichia coli [Mullins 2013]
- overexpression in Escherichia coli as a T7-Oxc fusion protein; Bifidobacterium animalis subsp. lactis [Federici 2004]
- OXC, sequence comparisons and phylogenetic analysis; Arabidopsis thaliana, Danio rerio, Escherichia coli, Glycine max, Homo sapiens, Hordeum vulgare, Medicago truncatula, Mus musculus, Oryza sativa, Oxalobacter formigenes, Saccharomyces cerevisiae, Solanum lycopersicum, Triticum aestivum, Zea mays [Cheng 2022]

Purification:
- Blue-sepharose column chromatography; Oxalobacter formigenes [Berthold 2007]
- recombinant; Oxalobacter formigenes [Berthold 2006, Berthold 2005]
- streptomycin sulfate precipitation, ammonium sulfate precipitation, Q-Sepharose column chromatography, and Superdex 200 gel filtration; Escherichia coli [Werther 2010]

Application:
- medicine (gene transfer to human cells for urolithiasis therapy, considered); Oxalobacter formigenes [Lung 1991]

Names used:
- AtOXC; Arabidopsis thaliana [Cheng 2022]
- ODC; Escherichia coli [Werther 2010]
- oxalyl CoA decarboxylase; Escherichia coli [Werther 2010]
- Oxalyl coenzyme A decarboxylase; Oxalobacter formigenes, Bifidobacterium animalis subsp. lactis [Berthold 2007, Turroni 2010]
- oxalyl-coenzyme A decarboxylase; Lactobacillus acidophilus, Oxalobacter formigenes, Oryza sativa, Triticum aestivum, Hordeum vulgare, Solanum lycopersicum, Medicago truncatula, Glycine max, Escherichia coli, Arabidopsis thaliana, Saccharomyces cerevisiae, Danio rerio, Mus musculus, Homo sapiens, Zea mays [Azcarate-Peril 2006, Bendazzoli 2007, Cheng 2022]
- OXC; Oxalobacter formigenes, Lactobacillus acidophilus, Bifidobacterium animalis subsp. lactis, Escherichia coli, Enterococcus faecalis, Bifidobacterium dentium, Limosilactobacillus reuteri, Lactobacillus gasseri, Eggerthella lenta, Bifidobacterium gallicum, Providencia rettgeri, Paraburkholderia phytofirmans, Shigella boydii, Lactobacillus johnsonii, Bradyrhizobium sp., Acetobacter aceti, Oryza sativa, Triticum aestivum, Hordeum vulgare, Solanum lycopersicum, Medicago truncatula, Glycine max, Arabidopsis thaliana, Saccharomyces cerevisiae, Danio rerio, Mus musculus, Homo sapiens, Zea mays [Berthold 2006, Turroni 2007, Bendazzoli 2007, Berthold 2007, Mitsuma 2008, Abratt 2010, Turroni 2010, Mullins 2013, Mullins 2012, Cheng 2022]
- ScOXC; Saccharomyces cerevisiae [Cheng 2022]
- yfdU; Escherichia coli [Werther 2010, Mullins 2013, Fontenot 2013]

References:
[Quale 1969] Quale, J.R. Oxalyl-CoA Decarboxylase (1969), Methods Enzymol., 13, 369-372.
[Quale 1963] Quale, J.R. Carbon assimilation of Pseudomomnas oxalaticus (OX 1) (1963), Biochem. J., 89, 492-503.
[Baetz 1989] Baetz, A.L.; Allison, M.J. Purification and characterization of oxalyl-coenzyme A decarboxylase from Oxalobacter formigenes (1989), J. Bacteriol., 171, 2605-2608.
[Lung 1991] Lung, H.Y.; Cornelius, J.G.; Peck, A.B. Cloning and expression of the Oxalyl-CoA decarboxylase gene from the bacterium, Oxalobacter formigenes: Prospects for gene therapy to control Ca-Oxalate kidney stone formation (1991), Am. J. Kidney Dis., 17, 381-385.
[Lung 1994] Lung, H.Y.; Baetz, A.L.; Peck, A.B. Molecular cloning, DNA sequence, and gene expression of the oxalyl-coenzyme A decarboxylase gene, oxc, from the bacterium Oxalobacter formigenes (1994), J. Bacteriol., 176, 2468-2472.
[Hokohama 2000] Hokohama, S.; Honma, Y.; Toma, C.; Ogawa, Y. Oxalate-degrading Enterococcus faecalis (2000), Microbiol. Immunol., 44, 235-240.
[Federici 2004] Federici, F.; Vitali, B.; Gotti, R.; Pasca, M.R.; Gobbi, S.; Peck, A.B.; Brigidi, P. Characterization and heterologous expression of the oxalyl coenzyme A decarboxylase gene from Bifidobacterium lactis (2004), Appl. Environ. Microbiol., 70, 5066-5073.
[Berthold 2006] Berthold, C.L.; Sidhu, H.; Ricagno, S.; Richards, N.G.; Lindqvist, Y. Detection and characterization of merohedral twinning in crystals of oxalyl-coenzyme A decarboxylase from Oxalobacter formigenes (2006), Biochim. Biophys. Acta, 1764, 122-128.
[Berthold 2005] Berthold, C.L.; Moussatche, P.; Richards, N.G.; Lindqvist, Y. Structural basis for activation of the thiamin diphosphate-dependent enzyme oxalyl-CoA decarboxylase by adenosine diphosphate (2005), J. Biol. Chem., 280, 41645-41654.
[Azcarate-Peril 2006] Azcarate-Peril, M.A.; Bruno-Barcena, J.M.; Hassan, H.M.; Klaenhammer, T.R. Transcriptional and functional analysis of oxalyl-coenzyme A (CoA) decarboxylase and formyl-CoA transferase genes from Lactobacillus acidophilus (2006), Appl. Environ. Microbiol., 72, 1891-1899.
[Turroni 2007] Turroni, S.; Vitali, B.; Bendazzoli, C.; Candela, M.; Gotti, R.; Federici, F.; Pirovano, F.; Brigidi, P. Oxalate consumption by lactobacilli: evaluation of oxalyl-CoA decarboxylase and formyl-CoA transferase activity in Lactobacillus acidophilus (2007), J. Appl. Microbiol., 103, 1600-1609.
[Bendazzoli 2007] Bendazzoli, C.; Turroni, S.; Gotti, R.; Olmo, S.; Brigidi, P.; Cavrini, V. Determination of oxalyl-coenzyme A decarboxylase activity in Oxalobacter formigenes and Lactobacillus acidophilus by capillary electrophoresis (2007), J. Chromatogr. B, 854, 350-356.
[Berthold 2007] Berthold, C.L.; Toyota, C.G.; Moussatche, P.; Wood, M.D.; Leeper, F.; Richards, N.G.; Lindqvist, Y. Crystallographic snapshots of oxalyl-CoA decarboxylase give insights into catalysis by nonoxidative ThDP-dependent decarboxylases (2007), Structure, 15, 853-861.
[Mitsuma 2008] Mitsuma, T.; Odajima, H.; Momiyama, Z.; Watanabe, K.; Masuguchi, M.; Sekine, T.; Shidara, S.; Hirano, S. Enhancement of gene expression by a peptide p(CHWPR) produced by Bifidobacterium lactis BB-12 (2008), Microbiol. Immunol., 52, 144-155.
[Abratt 2010] Abratt, V.R.; Reid, S.J. Oxalate-degrading bacteria of the human gut as probiotics in the management of kidney stone disease (2010), Adv. Appl. Microbiol., 72, 63-87.
[Turroni 2010] Turroni, S.; Bendazzoli, C.; Dipalo, S.C.; Candela, M.; Vitali, B.; Gotti, R.; Brigidi, P. Oxalate-degrading activity in Bifidobacterium animalis subsp. lactis: impact of acidic conditions on the transcriptional levels of the oxalyl coenzyme A (CoA) decarboxylase and formyl-CoA transferase genes (2010), Appl. Environ. Microbiol., 76, 5609-5620.
[Werther 2010] Werther, T.; Zimmer, A.; Wille, G.; Golbik, R.; Weiss, M.S.; Koenig, S. New insights into structure-function relationships of oxalyl CoA decarboxylase from Escherichia coli (2010), FEBS J., 277, 2628-2640.
[Mullins 2013] Mullins, E.A.; Sullivan, K.L.; Kappock, T.J. Function and X-ray crystal structure of Escherichia coli YfdE (2013), PLoS ONE, 8, e67901.
[Mullins 2012] Mullins, E.A.; Starks, C.M.; Francois, J.A.; Sael, L.; Kihara, D.; Kappock, T.J. Formyl-coenzyme A (CoA):oxalate CoA-transferase from the acidophile Acetobacter aceti has a distinctive electrostatic surface and inherent acid stability (2012), Protein Sci., 21, 686-696.
[Fontenot 2013] Fontenot, E.M.; Ezelle, K.E.; Gabreski, L.N.; Giglio, E.R.; McAfee, J.M.; Mills, A.C.; Qureshi, M.N.; Salmon, K.M.; Toyota, C.G. YfdW and YfdU are required for oxalate-induced acid tolerance in Escherichia coli K-12 (2013), J. Bacteriol., 195, 1446-1455.
[Cheng 2022] Cheng, N.; Paris, V.; Rao, X.; Wang, X.; Nakata, P.A. A conserved oxalyl-coenzyme A decarboxylase in oxalate catabolism (2022), Plant Signal. Behav., 17, 2062555.